Thiamine diphosphate biosynthesis in Bradyrhizobium diazoefficiens (strain JCM 10833 / BCRC 13528 / IAM 13628 / NBRC 14792 / USDA 110)

Class: Cofactor biosynthesis

Member: Phosphomethylpyrimidine synthase, gene thiC (blr6659), UniProt Q89FP0, EC 4.1.99.17
  5-amino-1-(5-phospho-beta-D-ribosyl)imidazole + S-adenosyl-L-methionine = 4-amino-2-methyl-5-(phosphooxymethyl)pyrimidine + CO + 5'-deoxyadenosine + formate + L-methionine + 3 H(+) [RHEA:24840]
  Cofactors: [4Fe-4S] cluster
  Evidence for the pathway: by sequence model
Member: Thiazole synthase, gene thiG (blr6657), UniProt Q89FP2, EC 2.8.1.10
  [ThiS sulfur-carrier protein]-C-terminal-Gly-aminoethanethioate + 2-iminoacetate + 1-deoxy-D-xylulose 5-phosphate = [ThiS sulfur-carrier protein]-C-terminal Gly-Gly + 2-[(2R,5Z)-2-carboxy-4-methylthiazol-5(2H)-ylidene]ethyl phosphate + 2 H2O + H(+) [RHEA:26297]
  Location: Cytoplasm
  Function: Catalyzes the rearrangement of 1-deoxy-D-xylulose 5-phosphate (DXP) to produce the thiazole phosphate moiety of thiamine. Sulfur is provided by the thiocarboxylate moiety of the carrier protein ThiS. In vitro, sulfur can be provided by H(2)S.
  Evidence for the pathway: by sequence model
